The forms of ligands to activate TACI
Effect of TACI Signaling on Humoral Immunity and Autoimmune Diseases. Yi Zhang, et al. J Immunol Res. 2015;2015:247426. PMC4381970, F1

The forms of ligands to activate TACI. Both the BAFF 60-mers and multimerized APRIL are able to activate TACI; however, BAFF trimers and APRIL trimers cannot activate TACI. Because at least two TRAF trimers need to associate six TACIs to activate the classical NF-κB pathway.

Text mining of the figure suggests these Homo sapiens genes: TNFSF13B, TNFSF13, ANP32B, TNFRSF13B, HSPG2, SDC2, TRAF2, TANK, TRAF6, NFKB1
